decreased, Bcl-2 expression leads to Increase, Cell injury/death
Key event relationship 2870, AOP-Wiki
Upstream event: decreased, Bcl-2 expression
Downstream event: Increase, Cell injury/death

Part of:
- Co-activation of IP3R and RyR leads to reduced IQ and increased socio-economic burden through non-cholinergic mechanisms (AOP 490)